EC 5.2.1.8: peptidylprolyl isomerase (BRENDA) (part 11 of 14)

Variants (continued):
- R44A (57% of wild-type activity); Homo sapiens [Chen 2015]
- R44A/F49A (32% of wild-type activity); Homo sapiens [Chen 2015]
- R55A (mutant enzymes W121A, H54Q, R55A, F60A, Q111A, F133A, and H126Q. Mutants enzymes H54Q, Q111A, F113A, and W121A retain 3-15% of the catalytic efficiency of the wild-type recombinant enzyme. The mutants R55A, F60A and H126Q, each retain less than 1% of the wild-type recombinant catalytic efficiency. The wild-type enzyme and the mutants R55A, F60A, F113A, and H126Q inhibit calcineurin in the presence of cyclosporin A, whereas W121A does not); Homo sapiens [Zydowsky 1992b]
- R62A (overexpression of wild-type isoform CypB attenuates endoplasmic reticulum stress-induced cell death, whereas overexpression of isomerase activity-defective mutant R62A increases Ca2+ leakage from the endoplasmic reticulum and generation of reactive oxygen species and decreases mitochondrial membrane potential resulting in cell death); Rattus norvegicus [Kim 2008b]
- R68/69A (catalytically inactive); Homo sapiens [St-Denis 2011]
- R68/69A (mutant has lost the binding site to the phosphorylated Ser/Thre-Pro residues of substrates, still is able to decrease the transcriptional activity of FOXO3); Mus musculus [Shimizu 2016]
- R68A/R69A (decrease in both kcat and Km value); Homo sapiens [Behrsin 2007]
- S16A (a dominant negative mutant); Homo sapiens, Rattus norvegicus [Rudrabhatla 2010]
- S16A (isomerase-inactive); Homo sapiens [Lim 2011]
- S16A (mutation in WW domain. Mutation diminishes binding to brain-specifc protein BNIP-H); Homo sapiens [Buschdorf 2008]
- S16A/Y23A (the mutations of Pin1 protein do not affect the structure of Pin1 but abolishes the ability of the WW domain to bind pSer/pThr-Pro ligands); Homo sapiens [Liu 2010]
- S16E (mutation in WW domain. Mutation diminishes binding to brain-specifc protein BNIP-H); Homo sapiens [Buschdorf 2008]
- S19A (mutation abolishes phosphorylation and alters the subcellular localization from predominantly nuclear to significantly cytoplasmic); Homo sapiens [Reimer 2003]
- S19E (mutant enzyme is localized around the nuclear envelope, but does not penetrate into the nucleoplasm, in vitro DNA-binding affinity is strongly reduced); Homo sapiens [Reimer 2003]
- T130A (site-directed mutagenesis, the mutant shows 68% of wild-type activity); Gossypium hirsutum [Wang 2014]
- V55R (site-directed mutagenesis, the mutation increases the PPIase activity by a factor of 11); Homo sapiens [Ikura 2013]
- V72P (mutation in hinge region, 60% of wild-type activity. Unlike wild-type, the mutant unfolds by a non-two state mechanism in the presence of urea); Escherichia coli [Polley 2015]
- W121A (mutant enzymes W121A, H54Q, R55A, F60A, Q111A, F133A, and H126Q. Mutants enzymes H54Q, Q111A, F113A, and W121A retain 3-15% of the catalytic efficiency of the wild-type recombinant enzyme. The mutants R55A, F60A and H126Q, each retain less than 1% of the wild-type recombinant catalytic efficiency. The wild-type enzyme and the mutants R55A, F60A, F113A, and H126Q inhibit calcineurin in the presence of cyclosporin A, whereas W121A does not); Homo sapiens [Zydowsky 1992b]
- W34A (cells expressing Pin1 mutant W34A do not inhibit FOXO4 relocalization to the nucleus upon stimulation with hydrogen peroxide); Homo sapiens [Brenkman 2008]
- W34A (mutant lacks the WW motif of the FOXO3 binding site, is not able to decrease the transcriptional activity of FOXO3); Mus musculus [Shimizu 2016]
- W34A (mutation in WW domain. Mutation diminishes binding to brain-specifc protein BNIP-H); Homo sapiens [Buschdorf 2008]
- W34A/K63A (catalytically inactive); Homo sapiens [Misumi 2010]
- Y100A (site-directed mutagenesis, the mutant shows about 10% reduced activity compared to the wild-type enzyme); Plasmodium vivax [Alag 2013]
- Y100E (site-directed mutagenesis, the mutant shows about 70% reduced activity compared to the wild-type enzyme); Plasmodium vivax [Alag 2013]
- Y100F (site-directed mutagenesis, the mutant shows about 10% reduced activity compared to the wild-type enzyme); Plasmodium vivax [Alag 2013]
- Y100L (site-directed mutagenesis, the mutant shows about 70% reduced activity compared to the wild-type enzyme); Plasmodium vivax [Alag 2013]
- Y100P (site-directed mutagenesis, the mutant shows about 50% reduced activity compared to the wild-type enzyme); Plasmodium vivax [Alag 2013]
- Y100R (site-directed mutagenesis, the mutant shows about 40% reduced activity compared to the wild-type enzyme); Plasmodium vivax [Alag 2013]
- Y100W (site-directed mutagenesis, the mutant shows about 30% reduced activity compared to the wild-type enzyme); Plasmodium vivax [Alag 2013]
- Y13F (92% of wild-type activity); Thermus thermophilus [Quistgaard 2016]
- Y15A (residue Tyr 15 is indispensable for dimerization ability, catalytic activity, and structure but contributes little to its inhibitor binding ability and stability); Escherichia coli [Polley 2016]
- Y221F (mutant enzyme shows 15% of the activity of the wild-type enzyme with succinyl-Ala-Phe-Pro-Phe-4-nitroanilide as substrate, less active than wild-type enzyme in refolding of reduced and carboxymethylated RNAse T1, chaperone activity comparable with wild-type, not impaired in association with nascent proteins); Escherichia coli [Kramer 2004]
- Y63A (21% of wild-type activity); Thermus thermophilus [Quistgaard 2016]
- Y63F (76% of wild-type activity); Thermus thermophilus [Quistgaard 2016]
- Y82K (site-directed mutagenesis, the mutation decreases the PPIase activity by a factor of 7); Homo sapiens [Ikura 2013]
- Y92A (36% of wild-type activity); Thermus thermophilus [Quistgaard 2016]

Subunits:
- CypB interacts with the endoplasmic reticulum stress-related chaperones, Bip and Grp94; Rattus norvegicus [Kim 2008b]
- N-terminal sequence; Rickettsia prowazekii [Emelyanov 2004]
- PPIase domain and WW domain show weak interaction at their interface in solution, The flexible linker, connecting both domains, potomes binding; Homo sapiens [Bayer 2003]
- PpiD interacts with misfolded proteins such as scrambled ribonuclease A or with D-somatostatin, with the amino acid sequence AGSKNFFWKTFTSS and derived model peptides; Escherichia coli [Stymest 2008]
- consists of two RNA binding domains at the N-terminus and a peptidylprolyl isomerase domain at the C-terminus; Homo sapiens [Wang 2005]
- enzyme interacts with SNW1/SKI-binding protein and with stathmin; Homo sapiens [Obama 2006]
- homology modeling of the three-dimensional enzyme structure, structures of the helix alpha3 mutants, overview; Escherichia coli [Jana 2012]
- isoform Cyp-A exists in native heterocomplexes containing cytoplasmic dynein. Enzyme activity is not required for formation of dynein complexes. Binding to dynamitin is dependent on peptidylprolyl isomerase domain. Heterocomplexes containing tubulin and dynein can be formed in cytosol under microtubule-stabilizing conditions; Oryctolagus cuniculus [Galigniana 2004]
- isoform FKBP38 interacts with prolyl-4-hydroxylase domain-containing enzyme PHD2 by association of their N-terminal regions. FKBP38 does not interact with PHD1 or PHD3. Depletion of FKBP38 by RNAi results in increased PHD2 hydroxylation activity and decreased protein levels of PHD2 substrate HIF. downregulation of FKBP38 does not affect PHD2 mRNA levels, but prolongs PHD2 protein stability; Homo sapiens [Barth 2007]
- isoform PPIL1 stably associates with SKIP, an essential component of 45S activated spliceosome. Dissociation constant is 1.25e -7 M for the N-terminal peptide of SKIP with PPIL1; Homo sapiens [Xu 2006]
- isoform Par27 binds to an unfolded filamentous hemagglutinin fragment; Bordetella pertussis [Hodak 2008]
- isoform Pin1 forms a complex with inhibitor of apoptosis protein, Survivin; Homo sapiens [Dourlen 2007]
- isoform Pin1 interacts with brain-specifc protein BNIP-H after nerve growth factor stimulation. Both proteins co-localize in the neurites and cytosol of differentiating pheochromocytoma PC12 cells and the embryonic carcinoma P19 cells. Expression of Pin1 disrupts the BNIP-H/glutaminase complex formation in PC-12 cells under nerve growth factor-stimulation; Homo sapiens [Buschdorf 2008]
- isoform Pin1 is a critical regulator of p27kip1 through inhibition of Forkhead box O, FOXO4. Oxidative stress induces binding of Pin1 to FOXO4 thereby attenuating its monoubiquitination. Pin1 prevents nuclear FOXO4 accumulation and acts on FOXO through stimulation of the activity of the deubiquitinating enzyme HAUSP/USP7; Homo sapiens [Brenkman 2008]
- peptide mass fingerprinting and mass spectrometric analysis, homology-modeling; Bombyx mori [Xia 2009]
- protein consists of a N-terminal RNA recognition motif and a C-terminal cyclophilin domain; Haemonchus contortus [Valle 2005]
- recombinant enzyme is able to interact with nucleic acids, both single and double stranded DNA fragments as well as RNA; Lupinus luteus [Nuc 2008]
- solution structure determined by three-dimensional nuclear magnetic resonance spectroscopy; Arabidopsis thaliana [Landrieu 2002]
- solution structure of the Fpr4 C-terminal PPIase domain by NMR spectroscopy, structure calculation, overview; Saccharomyces cerevisiae [Monneau 2013]
- structure analysis by multidimensional solution-state NMR spectroscopy, model of substrate binding pocket, comparison with human and plant proteins; Escherichia coli [Kuehlewein 2004]
- tertiary structure of hPAR14 is determined by nuclear magnetic resonance spectroscopy; Homo sapiens [Terada 2001]
- the N-terminal WW domain is connected by a linker to the C-terminal catalytic isomerase domain, structure modeling, overview; Homo sapiens, Rattus norvegicus [Rudrabhatla 2010]
- the peptidylprolyl isomerase Cyp40, FKBP51 and FKBP52 are components of the Hsp90 chaperone complex. The peptidylprolyl isomerase monomers bind to a Hsp90 dimer. The three isomerase differ both in their affinity for Hsp90 and their chaperone activity suggesting that they play distinct roles in the Hsp90 chaperone complex; Homo sapiens [Pirkl 2001]
- the variability in the orientation of the PPIase domains relative to the NTD/CTD core platform, inter-domain flexibility can be important for the biological activity of this protein. Small angle X-ray and neutron scattering, molecular dynamics simulation, and homology modeling, overview; Bordetella pertussis [Clantin 2010]
- three-dimensional solution structure. The IF domain is a novel-folding motif and exposes a hydrophobic surface, which is considered to play an important role in the chaperone-like activity; Methanothermococcus thermolithotrophicus [Suzuki 2003]
- three-dimensional structure of GhPPI by homology modeling, molecular docking, structure of the substrate binding site of GhPPI, overview; Gossypium hirsutum [Wang 2014]
- x * 13000, SDS-PAGE; Trypanosoma cruzi [Erben 2007]
- x * 14000, about, SDS-PAGE; Mus musculus, Homo sapiens [Fujiyama-Nakamura 2009]
- x * 16000, SDS-PAGE; Methanothermococcus thermolithotrophicus [Furutani 1998]
- x * 16500, enzyme form PPI-II, SDS-PAGE; Saccharomyces cerevisiae [Hasumi 1993]
- x * 17000, SDS-PAGE; Homo sapiens [Harding 1986]
- x * 17000, SDS-PAGE, recombinant protein including His-tag; Vibrio anguillarum [Jo 2015]
- x * 17000, cytosolic enzyme form, SDS-PAGE; Rattus norvegicus [Connern 1992]
- x * 17200, enzyme form PPI-III, SDS-PAGE; Saccharomyces cerevisiae [Hasumi 1993]
- x * 17737, calculation from amino acid sequence; Homo sapiens [Harding 1986]
- x * 17968, calculation from nucleotide sequence; Legionella pneumophila [Schmidt 1996]
- x * 18000, SDS-PAGE; Geobacillus stearothermophilus, Solanum lycopersicum [Kim 1995, Gassser 1990]
- x * 18000, SDS-PAGE of recombinant enzyme; Lupinus luteus [Nuc 2008]
- x * 18000, about; Homo sapiens, Rattus norvegicus [Rudrabhatla 2010]
- x * 18000, cytosolic isoforms, SDS-PAGE; Rattus norvegicus [Thalhammer 1992]
- x * 18137, cationic enzyme form, calculation from amino acid sequence; Escherichia coli [Compton 1992]
- x * 18154, calculated, x * 22000, SDS-PAGE; Ricinus communis [Gottschalk 2008]
- x * 18181, calculation from amino acid sequence; Escherichia coli [Compton 1992]
- x * 18600, major mitochondrial enzyme form, SDS-PAGE; Rattus norvegicus [Connern 1992]
- x * 19000, SDS-PAGE; Plasmodium falciparum [Berriman 1998]
- x * 19200, calculated; Mycobacterium tuberculosis [Henriksson 2004]
- x * 20000, mitochondrial form, SDS-PAGE; Neurospora crassa [Tropschug 1988]
- x * 20100, calculated, x * 24000, SDS-PAGE; Haemaphysalis longicornis [Boldbaatar 2008]
- x * 20600, SDS-PAGE; Bos taurus [Bose 1994]
- x * 21474, sequence calculation; Bombyx mori [Xia 2009]
- x * 22000, calculated from sequence; Vibrio anguillarum [Kim 2014]
- x * 22000, microsomal isoform; Rattus norvegicus [Thalhammer 1992]
- x * 23000, SDS-PAGE, 18920, calculated from sequence, His-tagged recombinant protein; Arabidopsis thaliana [Kaur 2015]
- x * 23500, calculated for mature protein, x * 23500, SDS-PAGE; Haemaphysalis longicornis [Boldbaatar 2008]
- x * 28908, calculated; Neisseria gonorrhoeae [Leuzzi 2005]
- x * 29500, SDS-PAGE, enzyme heated in sample buffer to 100°C migrates electrophoretically slower than untreated enzyme, x * 30819, electrospray mass spectrometry; Rickettsia prowazekii [Emelyanov 2004]
- x * 32500, SDS-PAGE and predicted; Haemonchus contortus [Valle 2005]
- x * 34800, calculated; Plasmodium falciparum [Monaghan 2005]
- x * 45400, calculated from amino acid sequence; Trypanosoma cruzi [Erben 2010]
- x * 53800, calculated for full-length protein, x * 17000, N-terminal fragment; Homo sapiens [Ulrich 2014]
- x * 77000, SDS-PAGE; Triticum aestivum [Kurek 1999]
- dimer; Homo sapiens [Boudko 2014]
- dimer (2 * 23000, calculated from sequence); Escherichia coli [Polley 2015, Polley 2016]
- dimer (2 * 23300, about, recombinant wild-type enzyme, sequence calculation, 2 * 22960, about, recombinant mutant rFKBP22D5, sequence calculation, 2 * 22960, about, recombinant mutant rFKBP22D30, sequence calculation, 2 * 23650, about, recombinant mutant rFKBP22I3, sequence calculation, 2 * 24140, about, recombinant mutant rFKBP22I6, sequence calculation); Escherichia coli [Jana 2012]
- dimer (2 * 27000, SDS-PAGE, 2 * 27034, calculated); Bordetella pertussis [Hodak 2008]
- dimer (245-residue subunit is divided into two domains, the overall form of the dimer is V-shaped, and the two C-terminal domains are located at the extremities of the V); Escherichia coli [Saul 2004]
- dimer (Par27 is the first identified parvulin protein that forms dimers in solution. Par27 is a tripartite protein with a central PPIase domain surrounded by N- and C-terminal sub-domains, NTD and CTD. Par27 structure analysis by X-ray crystallography, small-angle X-ray scattering and template-based modeling, rigid-body modeling, overview); Bordetella pertussis [Clantin 2010]
- hexamer (6 * 33345, calculated from sequence); Halobacterium salinarum [Iida 2000]
- hexamer (6 * 43000, recombinant enzyme, SDS-PAGE); Halobacterium salinarum [Iida 2000]
- monomer (1 * 17500, cytosolic enzyme form, SDS-PAGE); Zea mays [Sheldon 1996]
- monomer (1 * 17700, microsomal enzyme form, SDS-PAGE); Zea mays [Sheldon 1996]
- monomer (x * 68000, SDS-PAGE under reducing conditions and under nonreducing conditions); Gallus gallus [Zeng 1998]
- oligomer (x * 33000, SDS-PAGE); Bacillus subtilis [Hyyrylaeinen 2010]
- trimer (gel filtration and analytical ultracentrifugation); Escherichia coli [Chuprov-Netochin 2011]
- x * 12000, calculated from sequence FKBP; Scenedesmus sp. [Subin 2016]

References:
[Tropschug 1988] Tropschug, M.; Nicholson, D.W.; Hartl, F.U.; Köhler, H.; Pfanner, N.; Wachter, E.; Neupert, W. Cyclosporin A-binding protein (cyclophilin) of Neurospora crassa. One gene codes for both the cytosolic and mitochondrial forms (1988), J. Biol. Chem., 263, 14433-14440.
[Harding 1986] Harding, M.W.; Handschumacher, R.E.; Speicher, D.W. Isolation and amino acid sequence of cyclophilin (1986), J. Biol. Chem., 261, 8547-8555.
[Hasumi 1993] Hasumi, H.; Nishikawa, T. Purification and properties of multiple molecular forms of yeast peptidyl prolyl cis-trans isomerase (1993), Biochim. Biophys. Acta, 1161, 161-167.
[Zeng 1998] Zeng, B.; MacDonald, J.R.; Bann, J.G.; Beck, K.; Gambee, J.E.; Boswell, B.A. Chicken FK506-binding protein, FKBP65, a member of the FKBP family of peptidylprolyl cis-trans isomerases, is only partially inhibited by FK506 (1998), Biochem. J., 330, 109-114.
[Furutani 1998] Furutani, M.; Iida, T.; Yamano, S.; Kamino, K.; Maruyama, T. Biochemical and genetic characterization of an FK506-sensitive peptidyl prolyl cis-trans isomerase from a thermophilic archaeon, Methanococcus thermolithotrophicus (1998), J. Bacteriol., 180, 388-394.
[Schmidt 1996] Schmidt, B.; Tradler, T.; Rahfeld, J.U.; Ludwig, B.; Jain, B.; Mann, K.; Rucknagel, K.P.; Janowski, B.; Schierhorn, A.; Kullertz, G.; Hacker, J.M.; Fischer, G. A cyclophilin-like peptidyl-prolyl cis/trans isomerase from Legionella pneumophila - characterization, molecular cloning and overexpression (1996), Mol. Microbiol., 21, 1147-1160.
[Thalhammer 1992] Thalhammer, T.; Kiefer, L.J.; Jiang, T.; Handschumacher, R.E. Isolation and partial characterization of membran-associated cyclophilin and a related 22-kDa glycoprotein (1992), Eur. J. Biochem., 206, 31-37.
[Compton 1992] Compton, L.A.; Davis, J.M.; MacDonald, J.R.; Bächinger, H.P. Structural and functional characterization of Escherichia coli peptidyl-prolyl cis-trans isomerases (1992), Eur. J. Biochem., 206, 927-934.
[Sheldon 1996] Sheldon, P.S.; Venis, M.A. Purification and characterization of cytosolic and microsomal cyclophilins from maize (Zea mays) (1996), Biochem. J., 315, 965-969.
[Bose 1994] Bose, S.; Mucke, M.; Freedman, R.B. The characterization of a cyclophilin-type peptidyl prolyl cis-trans-isomerase from the endoplasmic-reticulum lumen (1994), Biochem. J., 300, 871-875.
[Connern 1992] Connern, C.P.; Halestrap., A.P. Purification and N-terminal sequencing of peptidyl-prolyl cis-trans-isomerase from rat liver mitochondrial matrix reveals the existence of a distinct mitochondrial cyclophilin (1992), Biochem. J., 284, 381-385.
[Kim 1995] Kim, D.J. Purification and characterization of peptidyl prolyl cis-trans isomerase (PPIase) from Bacillus stearothermophilus SIC1 (1995), J. Korean Fish. Soc., 28, 728-735.
[Berriman 1998] Berriman, M.; Fairlamb, A.H. Detailed characterization of a cyclophilic from the human malaria parasite Plasmodium falciparum (1998), Biochem. J., 334, 437-445.
[Zydowsky 1992b] Zydowsky, L.D.; Etzkorn, F.A.; Chang, H.Y.; Ferguson, S.B.; Stolz, L.A.; Ho, S.I.; Walsh, C.T. Active site mutants of human cyclophilin A separate peptidyl-prolyl isomerase activity from cyclosporin A binding and calcineurin inhibition (1992), Protein Sci., 1, 1092-1099.
[Bayer 2003] Bayer, E.; Goettsch, S.; Mueller, J.W.; Griewel, B.; Guiberman, E.; Mayr, L.M.; Bayer, P. Structural analysis of the mitotic regulator hPin1 in solution. insights into domain architecture and substrate binding (2003), J. Biol. Chem., 278, 26183-26193.
[Kramer 2004] Kramer, G.; Patzelt, H.; Rauch, T.; Kurz, T.A.; Vorderwulbecke, S.; Bukau, B.; Deuerling, E. Trigger factor's peptidyl-prolyl cis/trans isomerase activity is not essential for the folding of cytosolic proteins in Escherichia coli (2004), J. Biol. Chem., 279, 14165-14179.
[Terada 2001] Terada, T.; Shirouzu, M.; Fukumori, Y.; Fujimori, F.; Ito, Y.; Kigawa, T.; Yokoyama, S.; Uchida, T. Solution structure of the human parvulin-like peptidyl prolyl cis/trans isomerase, hPar14 (2001), J. Mol. Biol., 305, 917-926.
[Pirkl 2001] Pirkl, F.; Buchner, J. Functional analysis of the Hsp90-associated human peptidyl prolyl cis/trans isomerases FKBP51, FKBP52 and Cyp40 (2001), J. Mol. Biol., 308, 795-806.
[Landrieu 2002] Landrieu, I.; Wieruszeski, J.M.; Wintjens, R.; Inz, D.; Lippens, G. Solution structure of the single-domain prolyl cis/trans isomerase PIN1At from Arabidopsis thaliana (2002), J. Mol. Biol., 320, 321-332.
[Suzuki 2003] Suzuki, R.; Nagata, K.; Yumoto, F.; Kawakami, M.; Nemoto, N.; Furutani, M.; Adachi, K.; Maruyama, T.; Tanokura, M. Three-dimensional solution structure of an archaeal FKBP with a dual function of peptidyl prolyl cis-trans isomerase and chaperone-like activities (2003), J. Mol. Biol., 328, 1149-1160.
[Reimer 2003] Reimer, T.; Weiwad, M.; Schierhorn, A.; Ruecknagel, P.K.; Rahfeld, J.U.; Bayer, P.; Fischer, G. Phosphorylation of the N-terminal domain regulates subcellular localization and DNA binding properties of the peptidyl-prolyl cis/trans isomerase hPar14 (2003), J. Mol. Biol., 330, 955-966.
[Saul 2004] Saul, F.A.; Arie, J.P.; Vulliez-le Normand, B.; Kahn, R.; Betton, J.M.; Bentley, G.A. Structural and functional studies of FkpA from Escherichia coli, a cis/trans peptidyl-prolyl isomerase with chaperone activity (2004), J. Mol. Biol., 335, 595-608.
[Kurek 1999] Kurek, I.; Aviezer, K.; Erel, N.; Herman, E.; Breiman, A. The wheat peptidyl prolyl cis-trans-isomerase FKBP77 is heat induced and developmentally regulated (1999), Plant Physiol., 119, 693-704.
[Gassser 1990] Gassser, C.S.; Gunning, D.A.; Budelier, K.A.; Brown, S.M. Structure and expression of cytosolic cyclophilin/peptidyl-prolyl cis-trans isomerase of higher plants and production of active tomato cyclophilin in Escherichia coli (1990), Proc. Natl. Acad. Sci. USA, 87, 9519-9523.
[Wang 2005] Wang, T.; Yun, C.H.; Gu, S.Y.; Chang, W.R.; Liang, D.C. 1.88 A crystal structure of the C domain of hCyP33: a novel domain of peptidyl-prolyl cis-trans isomerase (2005), Biochem. Biophys. Res. Commun., 333, 845-849.
[Henriksson 2004] Henriksson, L.M.; Johansson, P.; Unge, T.; Mowbray, S.L. X-ray structure of peptidyl-prolyl cis-trans isomerase A from Mycobacterium tuberculosis (2004), Eur. J. Biochem., 271, 4107-4113.
[Emelyanov 2004] Emelyanov, V.V.; Loukianov, E.V. A 29.5 kDa heat-modifiable major outer membrane protein of Rickettsia prowazekii, putative virulence factor, is a peptidyl-prolyl cis/trans isomerase (2004), IUBMB Life, 56, 215-219.
[Galigniana 2004] Galigniana, M.D.; Morishima, Y.; Gallay, P.A.; Pratt, W.B. Cyclophilin-A is bound through its peptidylprolyl isomerase domain to the cytoplasmic dynein motor protein complex (2004), J. Biol. Chem., 279, 55754-55759.
[Monaghan 2005] Monaghan, P.; Bell, A. A Plasmodium falciparum FK506-binding protein (FKBP) with peptidyl-prolyl cis-trans isomerase and chaperone activities (2005), Mol. Biochem. Parasitol., 139, 185-195.
[Leuzzi 2005] Leuzzi, R.; Serino, L.; Scarselli, M.; Savino, S.; Fontana, M.R.; Monaci, E.; Taddei, A.; Fischer, G.; Rappuoli, R.; Pizza, M. Ng-MIP, a surface-exposed lipoprotein of Neisseria gonorrhoeae, has a peptidyl-prolyl cis/trans isomerase (PPIase) activity and is involved in persistence in macrophages (2005), Mol. Microbiol., 58, 669-681.
[Valle 2005] Valle, C.; Troiani, A.R.; Lazzaretti, P.; Bouvier, J.; Cioli, D.; Klinkert, M.Q. Molecular and biochemical characterization of a protein cyclophilin from the nematode Haemonchus contortus(P) (2005), Parasitol. Res., 96, 199-205.
[Kuehlewein 2004] Kuehlewein, A.; Voll, G.; Alvarez, B.H.; Kessler, H.; Fischer, G.; Rahfeld, J.U.; Gemmecker, G. Solution structure of Escherichia coli Par10: The prototypic member of the Parvulin family of peptidyl-prolyl cis/trans isomerases (2004), Protein Sci., 13, 2378-2387.
[Dourlen 2007] Dourlen, P.; Ando, K.; Hamdane, M.; Begard, S.; Buee, L.; Galas, M.C. The peptidyl prolyl cis/trans isomerase Pin1 downregulates the inhibitor of apoptosis protein Survivin (2007), Biochim. Biophys. Acta, 1773, 1428-1437.
[Obama 2006] Obama, K.; Kato, T.; Hasegawa, S.; Satoh, S.; Nakamura, Y.; Furukawa, Y. Overexpression of peptidyl-prolyl isomerase-like 1 is associated with the growth of colon cancer cells (2006), Clin. Cancer Res., 12, 70-76.
[Xu 2006] Xu, C.; Zhang, J.; Huang, X.; Sun, J.; Xu, Y.; Tang, Y.; Wu, J.; Shi, Y.; Huang, Q.; Zhang, Q. Solution structure of human peptidyl prolyl isomerase-like protein 1 and insights into its interaction with SKIP (2006), J. Biol. Chem., 281, 15900-15908.
[Behrsin 2007] Behrsin, C.D.; Bailey, M.L.; Bateman, K.S.; Hamilton, K.S.; Wahl, L.M.; Brandl, C.J.; Shilton, B.H.; Litchfield, D.W. Functionally important residues in the peptidyl-prolyl isomerase Pin1 revealed by unigenic evolution (2007), J. Mol. Biol., 365, 1143-1162.
[Erben 2007] Erben, E.D.; Daum, S.; Tellez-Inon, M.T. The Trypanosoma cruzi PIN1 gene encodes a parvulin peptidyl-prolyl cis/trans isomerase able to replace the essential ESS1 in Saccharomyces cerevisiae (2007), Mol. Biochem. Parasitol., 153, 186-193.
[Barth 2007] Barth, S.; Nesper, J.; Hasgall, P.A.; Wirthner, R.; Nytko, K.J.; Edlich, F.; Katschinski, D.M.; Stiehl, D.P.; Wenger, R.H.; Camenisch, G. The peptidyl prolyl cis/trans isomerase FKBP38 determines hypoxia-inducible transcription factor prolyl-4-hydroxylase PHD2 protein stability (2007), Mol. Cell. Biol., 27, 3758-3768.
[Brenkman 2008] Brenkman, A.B.; de Keizer, P.L.; van den Broek, N.J.; van der Groep, P.; van Diest, P.J.; van der Horst, A.; Smits, A.M.; Burgering, B.M. The peptidyl-isomerase Pin1 regulates p27kip1 expression through inhibition of Forkhead box O tumor suppressors (2008), Cancer Res., 68, 7597-7605.
[Stymest 2008] Stymest, K.H.; Klappa, P. The periplasmic peptidyl prolyl cis-trans isomerases PpiD and SurA have partially overlapping substrate specificities (2008), FEBS J., 275, 3470-3479.
[Kim 2008b] Kim, J.; Choi, T.G.; Ding, Y.; Kim, Y.; Ha, K.S.; Lee, K.H.; Kang, I.; Ha, J.; Kaufman, R.J.; Lee, J.; Choe, W.; Kim, S.S. Overexpressed cyclophilin B suppresses apoptosis associated with ROS and Ca2+ homeostasis after ER stress (2008), J. Cell Sci., 121, 3636-3648.
[Hodak 2008] Hodak, H.; Wohlkoenig, A.; Smet-Nocca, C.; Drobecq, H.; Wieruszeski, J.M.; Senechal, M.; Landrieu, I.; Locht, C.; Jamin, M.; Jacob-Dubuisson, F. The peptidyl-prolyl isomerase and chaperone Par27 of Bordetella pertussis as the prototype for a new group of parvulins (2008), J. Mol. Biol., 376, 414-426.
[Gottschalk 2008] Gottschalk, M.; Dolgener, E.; Xoconostle-Cazares, B.; Lucas, W.J.; Komor, E.; Schobert, C. Ricinus communis cyclophilin: functional characterisation of a sieve tube protein involved in protein folding (2008), Planta, 228, 687-700.
[Buschdorf 2008] Buschdorf, J.P.; Chew, L.L.; Soh, U.J.; Liou, Y.C.; Low, B.C. Nerve growth factor stimulates interaction of Cayman ataxia protein BNIP-H/Caytaxin with peptidyl-prolyl isomerase Pin1 in differentiating neurons (2008), PLoS ONE, 3, e2686.
[Boldbaatar 2008] Boldbaatar, D.; Kilonzo, R.M.; Battur, B.; Umemiya, R.; Liao, M.; Tanaka, T.; Xuan, X.; Fujisaki, K. Identification of two forms of cyclophilin from the hard tick Haemaphysalis longicornis (2008), Process Biochem., 43, 615-625.
[Nuc 2008] Nuc, K.; Lesniewicz, K.; Nuc, P.; S?omski, R. Yellow lupine cyclophilin interacts with nucleic acids (2008), Protein Pept. Lett., 15, 719-723.
[Xia 2009] Xia, H.; Lv, H.; Chen, K.; Yao, Q.; Lv, P.; Li, J.; Chen, H.; Wang, L. Cloning and characterization of peptidylprolyl isomerase B in the silkworm, Bombyx mori (2009), Afr. J. Biotechnol., 8, 7116-7124.
[Rudrabhatla 2010] Rudrabhatla, P.; Pant, H.C. Phosphorylation-specific peptidyl-prolyl isomerization of neuronal cytoskeletal proteins by Pin1: implications for therapeutics in neurodegeneration (2010), J. Alzheimers Dis., 19, 389-403.
[Liu 2010] Liu, T.; Liu, Y.; Kao, H.Y.; Pei, D. Membrane permeable cyclic peptidyl inhibitors against human peptidylprolyl isomerase Pin1 (2010), J. Med. Chem., 53, 2494-2501.
[Clantin 2010] Clantin, B.; Leyrat, C.; Wohlkoenig, A.; Hodak, H.; Ribeiro, E.d.e..A.; Martinez, N.; Baud, C.; Smet-Nocca, C.; Villeret, V.; Jacob-Dubuisson, F.; Jamin, M. Structure and plasticity of the peptidyl-prolyl isomerase Par27 of Bordetella pertussis revealed by X-ray diffraction and small-angle X-ray scattering (2010), J. Struct. Biol., 169, 253-265.
[Fujiyama-Nakamura 2009] Fujiyama-Nakamura, S.; Yoshikawa, H.; Homma, K.; Hayano, T.; Tsujimura-Takahashi, T.; Izumikawa, K.; Ishikawa, H.; Miyazawa, N.; Yanagida, M.; Miura, Y.; Shinkawa, T.; Yamauchi, Y.; Isobe, T.; Takahashi, N. Parvulin (Par14), a peptidyl-prolyl cis-trans isomerase, is a novel rRNA processing factor that evolved in the metazoan lineage (2009), Mol. Cell. Proteomics, 8, 1552-1565.
[Erben 2010] Erben, E.D.; Valguarnera, E.; Nardelli, S.; Chung, J.; Daum, S.; Potenza, M.; Schenkman, S.; Tellez-Inon, M.T. Identification of an atypical peptidyl-prolyl cis/trans isomerase from trypanosomatids (2010), Biochim. Biophys. Acta, 1803, 1028-1037.
[Misumi 2010] Misumi, S.; Inoue, M.; Dochi, T.; Kishimoto, N.; Hasegawa, N.; Takamune, N.; Shoji, S. Uncoating of human immunodeficiency virus type 1 requires prolyl isomerase Pin1 (2010), J. Biol. Chem., 285, 25185-25195.
[St-Denis 2011] St-Denis, N.A.; Bailey, M.L.; Parker, E.L.; Vilk, G.; Litchfield, D.W. Localization of phosphorylated CK2alpha to the mitotic spindle requires the peptidyl-prolyl isomerase Pin1 (2011), J. Cell Sci., 124, 2341-2348.
[Lim 2011] Lim, Y.S.; Tran, H.T.; Park, S.J.; Yim, S.A.; Hwang, S.B. Peptidyl-prolyl isomerase Pin1 is a cellular factor required for hepatitis C virus propagation (2011), J. Virol., 85, 8777-8888.
[Hyyrylaeinen 2010] Hyyrylaeinen, H.L.; Marciniak, B.C.; Dahncke, K.; Pietiaeinen, M.; Courtin, P.; Vitikainen, M.; Seppala, R.; Otto, A.; Becher, D.; Chapot-Chartier, M.P.; Kuipers, O.P.; Kontinen, V.P. Penicillin-binding protein folding is dependent on the PrsA peptidyl-prolyl cis-trans isomerase in Bacillus subtilis (2010), Mol. Microbiol., 77, 108-127.
[Chuprov-Netochin 2011] Chuprov-Netochin, R.; Amarantov, S.; Shneider, M.; Sykilinda, N.; Filchikov, M.; Ivanova, M.; Mesyanzhinov, V.; Miroshnikov, K. Peptidyl-prolyl isomerase SLyD controls the recombinant folding of bacteriophage T4 long tail fiber fragments (2011), Russ. J. Biopharm., 3, 30-36.
[Jana 2012] Jana, B.; Sau, S. The helix located between the two domains of a mip-like peptidyl-prolyl cis-trans isomerase is crucial for its structure, stability, and protein folding ability (2012), Biochemistry, 51, 7930-7939.
[Alag 2013] Alag, R.; Balakrishna, A.M.; Rajan, S.; Qureshi, I.A.; Shin, J.; Lescar, J.; Grueber, G.; Yoon, H.S. Structural insights into substrate binding by PvFKBP35, a peptidylprolyl cis-trans isomerase from the human malarial parasite Plasmodium vivax (2013), Eukaryot. Cell, 12, 627-634.
[Iida 2000] Iida, T.; Iwabuchi, T.; Ideno, A.; Suzuki, S.; Maruyama, T. FK506-binding protein-type peptidyl-prolyl cis-trans isomerase from a halophilic archaeum, Halobacterium cutirubrum (2000), Gene, 256, 319-326.
[Monneau 2013] Monneau, Y.R.; Soufari, H.; Nelson, C.J.; Mackereth, C.D. Structure and activity of the peptidyl-prolyl isomerase domain from the histone chaperone Fpr4 toward histone H3 proline isomerization (2013), J. Biol. Chem., 288, 25826-25837.
[Wang 2014] Wang, P.; Li, X.Z.; Cui, H.R.; Feng, Y.G.; Wang, X.Y. Identification and functional analysis of a novel parvulin-type peptidyl-prolyl isomerase from Gossypium hirsutum (2014), Plant Physiol. Biochem., 76, 58-66.
[Ikura 2013] Ikura, T.; Ito, N. Peptidyl-prolyl isomerase activity of FK506 binding protein 12 prevents tau peptide from aggregating (2013), Protein Eng. Des. Sel., 26, 539-546.
[Boudko 2014] Boudko, S.P.; Ishikawa, Y.; Nix, J.; Chapman, M.S.; Baechinger, H.P. Structure of human peptidyl-prolyl cis-trans isomerase FKBP22 containing two EF-hand motifs (2014), Protein Sci., 23, 67-75.
[Ulrich 2014] Ulrich, A.; Wahl, M.C. Structure and evolution of the spliceosomal peptidyl-prolyl cis-trans isomerase Cwc27 (2014), Acta Crystallogr. Sect. D, 70, 3110-3123 .
[Shimizu 2016] Shimizu, T.; Bamba, Y.; Kawabe, Y.; Fukuda, T.; Fujimori, F.; Takahashi, K.; Uchida, C.; Uchida, T. Prolyl isomerase Pin1 regulates doxorubicin-inducible P-glycoprotein level by reducing Foxo3 stability (2016), Biochem. Biophys. Res. Commun., 471, 328-333 .
[Polley 2015] Polley, S.; Chakravarty, D.; Chakrabarti, G.; Chattopadhyaya, R.; Sau, S. Proline substitutions in a Mip-like peptidyl-prolyl cis-trans isomerase severely affect its structure, stability, shape and activity (2015), Biochim. Open, 1, 28-39 .
[Quistgaard 2016] Quistgaard, E.; Weininger, U.; Ural-Blimke, Y.; Modig, K.; Nordlund, P.; Akke, M.; Loew, C. Molecular insights into substrate recognition and catalytic mechanism of the chaperone and FKBP peptidyl-prolyl isomerase SlyD (2016), BMC Biol., 14, 82 .
[Polley 2016] Polley, S.; Chakravarty, D.; Chakrabarti, G.; Sau, S. Determining the roles of a conserved tyrosine residue in a Mip-like peptidyl-prolyl cis-trans isomerase (2016), Int. J. Biol. Macromol., 87, 273-280 .
[Subin 2016] Subin, C.; Pradeep, M.; Vijayan, K. FKBP-type peptidyl-prolyl cis-trans isomerase from thermophilic microalga, Scenedesmus sp. molecular characterisation and demonstration of acquired salinity and thermotolerance in E. coli by recombinant expression (2016), J. Appl. Phycol., 28, 3307-3315 .
[Chen 2015] Chen, J.; Chen, S.; Wang, J.; Zhang, M.; Gong, Z.; Wei, Y.; Li, L.; Zhang, Y.; Zhao, X.; Jiang, S.; Yu, L. Cyclophilin J is a novel peptidyl-prolyl isomerase and target for repressing the growth of hepatocellular carcinoma (2015), PLoS ONE, 10, e0127668 .
[Kaur 2015] Kaur, G.; Singh, S.; Singh, H.; Chawla, M.; Dutta, T.; Kaur, H.; Bender, K.; Snedden, W.A.; Kapoor, S.; Pareek, A.; Singh, P. Characterization of peptidyl-prolyl cis-trans isomerase- and calmodulin-binding activity of a cytosolic Arabidopsis thaliana cyclophilin AtCyp19-3 (2015), PLoS ONE, 10, e0136692 .
[Kim 2014] Kim, S.H.; Lee, J.M.; Kang, D.S.; Kim, D.G.; Ahn, S.H.; Kong, I.S. Expression, purification and characterization of soluble recombinant peptidyl-prolyl cis/trans isomerase from Vibrio anguillarum (2014), Protein Expr. Purif., 101, 54-60 .
[Jo 2015] Jo, G.A.; Lee, J.M.; No, G.; Kang, D.S.; Kim, S.H.; Ahn, S.H.; Kong, I.S. Isolation and characterization of a 17-kDa FKBP-type peptidyl-prolyl cis/trans isomerase from Vibrio anguillarum (2015), Protein Expr. Purif., 110, 130-137 .